Type: synthetic organic

Targets:
1. phosphatidylinositol-4,5-bisphosphate 3-kinase catalytic subunit delta [PIK3CD] (inhibitor, inhibition; pKi 9.1; human)
2. phosphatidylinositol-4,5-bisphosphate 3-kinase catalytic subunit delta [PIK3CD] (inhibitor, inhibition; pIC50 8.8; human)

Ligand: CHF-6523